Reaction: Quillaic acid 3-O-beta-D-galactosyl-1,2-beta-D-glucuronide + UDP-L-rhamnose <=> Quillaic acid 3-O-alpha-L-rhamnosyl-1,3-(beta-D-galactosyl-1,2)-beta-D-glucuronide + UDP
KEGG reaction R13154

[Equation]
Quillaic acid 3-O-beta-D-galactosyl-1,2-beta-D-glucuronide + UDP-L-rhamnose <=> Quillaic acid 3-O-alpha-L-rhamnosyl-1,3-(beta-D-galactosyl-1,2)-beta-D-glucuronide + UDP

[Compounds]
UDP (C00015, C9H14N2O12P2)
UDP-L-rhamnose (C02199, C15H24N2O16P2)
Quillaic acid 3-O-beta-D-galactosyl-1,2-beta-D-glucuronide (C22653, C42H64O16)
Quillaic acid 3-O-alpha-L-rhamnosyl-1,3-(beta-D-galactosyl-1,2)-beta-D-glucuronide (C22655, C48H74O20)

[Substrate-product pairs]
Quillaic acid 3-O-beta-D-galactosyl-1,2-beta-D-glucuronide / Quillaic acid 3-O-alpha-L-rhamnosyl-1,3-(beta-D-galactosyl-1,2)-beta-D-glucuronide (RC00049)

[Pathways]
Biosynthesis of various plant secondary metabolites (map00999)

[Enzymes]
(EC 2.4.1.-)

[Orthologs]
quillaic acid 3-O-Gal-1,2-GlcA alpha-1,3-rhamnosyltransferase (UGT73CX2, K26486)

[Comment]
rhamnosyltransferase

[References]
Reed J et al. Elucidation of the pathway for biosynthesis of saponin adjuvants from the soapbark tree. Science 379:1252-1264 (2023) PMID:36952412
